Data on one enzyme class from the literature (BRENDA)

Pelot, K.A.; Hagelthorn, D.M.; Addison, J.B.; Zerbe, P. Biosynthesis of the oxygenated diterpene nezukol in the medicinal plant Isodon rubescens is catalyzed by a pair of diterpene synthases (2017), PLoS ONE, 12, e0176507 .
Organisms: Isodon rubescens
Natural substrates and products: (+)-copalyl diphosphate + H2O -> nezukol + diphosphate
Substrates and products: no activity of TPS2 is found when coexpressed with the ent-CPP synthase TPS5
Source tissue: leaf
Cloning: Agrobacterium-mediated transient expression in Nicotiana benthamiana

Enzyme: EC 4.2.3.183: nezukol synthase.
Pelot 2017, Protein: KSL3 (A0A1W6QDI4)
Pelot 2017, Names used: TPS2